navitoclax
Mus musculus, Comparative Toxicogenomics Database, MeSH C528561

Effects on cell and tissue processes:
- BAK1 protein affects the reaction [navitoclax results in decreased cellular metabolic process], in Embryo, Mammalian, Fibroblasts (PMID 29017059)
- BAX protein affects the reaction [BTSA1 compound promotes the reaction [navitoclax results in decreased cellular metabolic process]], in Embryo, Mammalian, Fibroblasts (PMID 29017059)
- BAX protein affects the reaction [navitoclax results in decreased cellular metabolic process], in Embryo, Mammalian, Fibroblasts (PMID 29017059)
- BTSA1 compound promotes the reaction [navitoclax results in decreased cellular metabolic process], in Embryo, Mammalian, Fibroblasts (PMID 29017059)
- navitoclax results in decreased cellular metabolic process, in Embryo, Mammalian, Fibroblasts (PMID 29017059)
